Curated chemical-gene interactions, Comparative Toxicogenomics Database
Organism: Mus musculus

Interactions in context:
- the compound inhibits the reaction [AGT protein results in increased activity of PARP1 protein] (PMID 15502880)
- the compound inhibits the reaction [Glucose results in increased activity of CASP3 protein] (PMID 17065336)
- the compound inhibits the reaction [Glucose results in increased activity of and affects the localization of NFKB1 protein] (PMID 17065336)
- the compound inhibits the reaction [Glucose results in increased phosphorylation of NFKBIA protein] (PMID 17065336)

Effects on cell and tissue processes:
- the compound affects the reaction [LEPR protein affects homeostasis of number of cells within a tissue], in Podocytes (PMID 17065336)
- the compound inhibits the reaction [Glucose results in increased podocyte apoptotic process], in Podocytes, Cells, Cultured (PMID 17065336)
- the compound inhibits the reaction [[Glucose affects protein import into nucleus] which results in increased activity of and results in increased import of NFKB1 protein], in Podocytes, Cells, Cultured (PMID 17065336)
- the compound affects the reaction [LEPR protein affects protein poly-ADP-ribosylation], in Kidney (PMID 17065336)
- the compound affects the reaction [LEPR protein affects protein poly-ADP-ribosylation], in Podocytes (PMID 17065336)
- the compound inhibits the reaction [Glucose results in increased protein poly-ADP-ribosylation], in Podocytes, Cells, Cultured (PMID 17065336)
- the compound inhibits the reaction [Glucose results in increased reactive oxygen species biosynthetic process], in Podocytes, Cells, Cultured, Intracellular Space (PMID 17065336)
- the compound inhibits the reaction [Glucose affects regulation of mitochondrial membrane potential], in Podocytes, Cells, Cultured, Mitochondrial Membranes (PMID 17065336)

Compound: INO 1001 (MeSH C491685)
